Nicotine degradation pathway (EAWAG Biocatalysis/Biodegradation Database)

Nicotine Pathway Map
Nicotine is the primary alkaloid found in tobacco plants. Nearly everyone knows that it causes the addictive nature of cigarettes, cigars and snuff - some still experience this first hand. Less known is that nicotine, under the names Nico-Fume, Black Leaf 40 (a 40% solution of nicotine), Tendust and others, can be used as an insecticide. This practice is rare within the United States yet much is still sold outside the US for this purpose.
In Arthrobacter nicotinovorans (Grether-Beck et al., 1994) and Arthrobacter oxydans (Gherna et al., 1965), nicotine is converted to both (S)-6-Hydroxynicotine and (R)-6-Hydroxynicotine by nicotine dehydrogenase. Stereospecific enzymes (S)-6-hydroxynicotine oxygenase and (R)-6-hydroxynicotine oxygenase catalyze the formation of 6-hydroxypseudooxynicotine which is degraded through 2,6-dihydroxypyridine (Grether-Beck et al., 1994).
Pseudomonas sp. strains P-34 and JTS-006 convert 6-hydroxypseudooxynicotine to 6-hydroxy-3-succinoylpyridine, which forms 2,5- (rather than 2,6-) dihydroxypyridine (Gherna et al., 1965). Pseudomonas putida biotype A strain S16 uses a varient of this pathway. It delays 6-hydroxylation of the aromatic ring until the formation of 3-succinoylpyridine. This is hydroxylated to form 6-hydroxy-3-succinoylpyridine, and the remaining pathway for that is as shown here (Wang et al., 2007).
The three end products of this degradation as shown here are Maleamate, 4-Methylaminobutyrate, and 2,6-Dihydroxy-N-methylmyosmine. The metabolism of Maleamate continues through the regular microbial channels. 4-Methylaminobutyrate does not accumulate in the medium, yet its degradation pathway has not yet been determined. 2,6-Dihydroxy-N-methylmyosmine formed spontaneously from 2,6-Dihydroxypseudooxynicotine is reported as metabolically inactive in this species.
Organisms known to start this pathway: Arthrobacter nicotinovorans (pAO1); Arthrobacter oxydans; Pseudomonas sp. JTS-0006; Pseudomonas sp. P-34.

Reactions in order from the starting compound:
1. (RS)-Nicotine (CN1CCCC1c1cccnc1) + acceptor + H2O => (R)-6-Hydroxynicotine (CN1CCC[C@@H]1c1ccc(O)nc1) + reduced acceptor; catalysed by nicotine dehydrogenase (EC 1.5.99.4); reference: Grether-Beck S, Igloi GL, Pust S, Schilz E, Decker K, Brandsch R. Mol Microbiol (1994) 13(5): 929-36.
2. (RS)-Nicotine (CN1CCCC1c1cccnc1) + acceptor + H2O => (S)-6-Hydroxynicotine (CN1CCC[C@H]1c1ccc(O)nc1) + reduced acceptor; catalysed by nicotine dehydrogenase (EC 1.5.99.4); reference: Grether-Beck S, Igloi GL, Pust S, Schilz E, Decker K, Brandsch R. Mol Microbiol (1994) 13(5): 929-36.
3. (R)-6-Hydroxynicotine (CN1CCC[C@@H]1c1ccc(O)nc1) + H2O + O2 => 6-Hydroxypseudooxynicotine (CNCCCC(=O)c1ccc(O)nc1) + H2O2; catalysed by 6-hydroxy-L-nicotine oxidase (EC 1.5.3.6); rule bt0063: primary Amine to Aldehyde or Ketone; reference: Decker K, Dai VD, Mohler H, Bruhmuller M. Z Naturforsch B (1972) 27(9): 1072-3.
4. (S)-6-Hydroxynicotine (CN1CCC[C@H]1c1ccc(O)nc1) + O2 + H2O => 6-Hydroxypseudooxynicotine (CNCCCC(=O)c1ccc(O)nc1) + H2O2; catalysed by 6-hydroxy-D-nicotine oxidase (EC 1.5.3.5); rule bt0063: primary Amine to Aldehyde or Ketone; reference: Decker K, Dai VD, Mohler H, Bruhmuller M. Z Naturforsch B (1972) 27(9): 1072-3.
5. 6-Hydroxypseudooxynicotine (CNCCCC(=O)c1ccc(O)nc1) + acceptor + H2O => 2,6-Dihydroxypseudooxynicotine (CNCCCC(=O)c1ccc(O)nc1O) + reduced acceptor; catalysed by 6-hydroxypseudooxynicotine dehydrogenase (EC 1.5.99.14); reference: Gherna RL, Richardson SH, Rittenberg SC. J Biol Chem (1965) 240(9): 3669-74.
6. 6-Hydroxypseudooxynicotine (CNCCCC(=O)c1ccc(O)nc1) + H2O + OH- => 6-Hydroxy-3-succinoylpyridine (Oc1ccc(cn1)C(=O)CCC([O-])=O) + 2H+ + 2e- + NH2CH3 + 2e- + 2H+; catalysed by 6-hydroxypseudooxynicotine dehydrogenase (EC 1.5.-.-); via [6-hydroxy-4-oxo-4-(3-pyridinebutanal)]; rule bt0063: secondary Amine to Amine + Aldehyde or Ketone; rule bt0003: Aldehyde to Carboxylate; reference: Gherna RL, Richardson SH, Rittenberg SC. J Biol Chem (1965) 240(9): 3669-74.
7. 2,6-Dihydroxypseudooxynicotine (CNCCCC(=O)c1ccc(O)nc1O) => 2,6-Dihydroxy-N-methylmysosmine (CN1CCC=C1c1ccc(O)nc1O) + H2O; catalysed by no enzyme named; reference: Gherna RL, Richardson SH, Rittenberg SC. J Biol Chem (1965) 240(9): 3669-74.
8. 2,6-Dihydroxypseudooxynicotine (CNCCCC(=O)c1ccc(O)nc1O) + H2O => 2,6-Dihydroxypyridine (Oc1cccc(O)n1) + 4-Methylaminobutyrate (CNCCCC([O-])=O); catalysed by 2,6-dihydroxypseudooxynicotine hydrolase (EC 3.7.1.9); rule bt0153: 2-Hydroxy 3 or 5-aldo/keto pyridine derivative to 2-Hydroxypyridine derivative + Carboxylate; reference: Gherna RL, Richardson SH, Rittenberg SC. J Biol Chem (1965) 240(9): 3669-74.
9. 6-Hydroxy-3-succinoylpyridine (Oc1ccc(cn1)C(=O)CCC([O-])=O) + H2O => Succinic semialdehyde ([O-]C(=O)CCC=O) + 2,5-Dihydroxypyridine (Oc1ccc(O)nc1); catalysed by 6-hydroxy-3-succinoylpyridine hydrolase (EC 3.7.1.-); rule bt0153: 2-Hydroxy 3 or 5-aldo/keto pyridine derivative to 2-Hydroxypyridine derivative + Carboxylate; rule bt0362: 2- or 3-Hydroxypyridine to 2,5-Dihydroxypyridine; reference: Wang SN, Liu Z, Tang HZ, Meng J, Xu P. Microbiology (2007) 153(Pt 5): 1556-65.
10. 2,6-Dihydroxypyridine (Oc1cccc(O)n1) + NADH + O2 => 2,3,6-Trihydroxypyridine (Oc1ccc(O)c(O)n1) + NAD+ + H2O; catalysed by 2,6-dihydroxypyridine 3-hydroxylase (EC 1.14.13.10); rule bt0372: 2,6-Dihydroxypyridine derivative to 2,3,6-Trihydroxypyridine derivative; reference: Holmes PE, Rittenberg SC. J Biol Chem (1972) 247(23): 7622-7.
11. 4-Methylaminobutyrate (CNCCCC([O-])=O) => Carbon Dioxide (O=C=O); catalysed by no enzyme named; reference: Gherna RL, Richardson SH, Rittenberg SC. J Biol Chem (1965) 240(9): 3669-74.
12. 4-Methylaminobutyrate (CNCCCC([O-])=O) + O2 + H2O => Formaldehyde (C=O) + 4-aminobutanoate (NCCCC([O-])=O) + H2O2; catalysed by 4-methylaminobutanoate oxidase (EC 1.5.3.19); rule bt0063: primary Amine to Aldehyde or Ketone; reference: Chiribau CB, Sandu C, Fraaije M, Schiltz E, Brandsch R. Eur J Biochem (2004) 271(23-24): 4677-84.
13. 4-Methylaminobutyrate (CNCCCC([O-])=O) + O2 + H2O => Succinic semialdehyde ([O-]C(=O)CCC=O) + Methylamine (CN) + H2O2; catalysed by 4-methylaminobutanoate oxidase (methylamine-forming) (EC 1.5.3.21); reference: Chiribau CB, Mihasan M, Ganas P, Igloi GL, Artenie V, Brandsch R. FEBS J (2006) 273(7): 1528-36.
14. Succinic semialdehyde ([O-]C(=O)CCC=O) + NADP+ + OH- => Succinate ([O-]C(=O)CCC([O-])=O) + NADPH + H+; catalysed by succinic semialdehyde dehydrogenase (EC 1.2.1.16); rule bt0003: Aldehyde to Carboxylate; reference: Sparnins VL, Chapman PJ. J Bacteriol (1976) 127(1): 362-6.
15. 2,5-Dihydroxypyridine (Oc1ccc(O)nc1) + O2 => N-Formylmaleamate ([O-]C(=O)\C=C/C(=O)NC=O) + H+; catalysed by 2,5-dihydroxypyridine 5,6-dioxygenase (EC 1.13.11.9); rule bt0363: 2,5-Dihydroxypyridine to N-formylmaleamate; reference: Gauthier JJ, Rittenberg SC. J Biol Chem (1971) 246(11): 3743-8.
16. 2,3,6-Trihydroxypyridine (Oc1ccc(O)c(O)n1) + O2 + H+ => Maleamate (NC(=O)\C=C/C([O-])=O) + 2H+ + CO2; catalysed by no enzyme named; via [(2Z,4E)-4-(carboxylatoimino)-4-hydroxybut-2-enoate]; rule bt0254: vic-Dihydroxypyridine to intradiol ring cleavage; rule bt0280: N-carboxylate Amide to Amide + CO2; reference: Gherna RL, Richardson SH, Rittenberg SC. J Biol Chem (1965) 240(9): 3669-74.
17. N-Formylmaleamate ([O-]C(=O)\C=C/C(=O)NC=O) + H2O => Formate ([O-]C=O) + Maleamate (NC(=O)\C=C/C([O-])=O) + H+; catalysed by N-formylmaleamate deformylase (EC 3.5.1.106); rule bt0421: Formamide to Amine + Formate; reference: Gauthier JJ, Rittenberg SC. J Biol Chem (1971) 246(11): 3737-42.
Shares reactions with the pathways: Isoniazid; Tyrosine.

Text map:
                                        (RS)-Nicotine
                                 Arthrobacter nicotinovorans
                                         plasmid pAO1
                                     Arthrobacter oxydans
                                              |
                                              |
                                      +-------+-------+
                                      |               |
                             nicotine |               | nicotine
                        dehydrogenase |               | dehydrogenase
                                      |               |
                                      v               v
                                (S)-6-Hydroxy-  (R)-6-Hydroxy-
                                   nicotine        nicotine
                                      |               |
                (S)-6-hydroxynicotine |               | (R)-6-hydroxynicotine
                            oxygenase |               | oxygenase
                                      |               |
                                      v               v
                                  6-Hydroxypseudooxynicotine ------------+
                                               |                         | Pseudomonas sp. P-34 and JTS-0006
                                               | 6-hydroxypseudo-        |
                                               | oxynicotine             | 6-hydroxy-
                                               | monooxygenase           v pseudooxynicotine
                                               |                         | dehydrogenase
                   spontaneous                 v                         |
  2,6-Dihydroxy- <-------------- 2,6-Dihydroxypseudooxynicotine          |
 N-methylmyosmine                              |                         |
                                               | 2,6-dihydroxy-          v
                                               | pseudo-             6-Hydroxy-
                                               | oxynicotine    3-succinoylpyridine
                                               | hydrolase               |
                                               |                         |
               +-------------------------------+                         | 6-hydroxy-
               |                               |                         | 3-succinoyl-
               |                               |                         | pyridine
               v                               v                         | hydrolase
     4-Methylaminobutyrate           2,6-Dihydroxypyridine               |
               |                               |                         |
               |                2,6-dihydroxy- |                         v
             A v              pyridine oxidase |               2,5-Dihydroxypyridine + Succinic semialdehyde
               |                               |                         |                       |
               |                               v                         |                       |
               v                    2,3,6-Trihydroxypyridine             |                       | succinic semialdehyde
         Carbon Dioxide                        |                         | 2,5-dihydroxy-        | dehydrogenase
                                               |                         | pyridine              |
                                             B v                         | 5,6-dioxygenase       v
                                               |                         |                   Succinate
                                               |                         |                       |
                                               v                         |                       |
                                           Maleamate <-------------------+                       |
                                               |                                                 v
                                               |                                            Intermediary
                                               v                                             Metabolism
                                          Intermediary                                         (KEGG)
                                           Metabolism
                                             (KEGG)